COPS5: innate immunity interactions
Curated in InnateDB. Organism: Homo sapiens.

- COPS5 physically associates with CUL1 (physical association). anti tag coimmunoprecipitation, epithelial cell, embryonic kidney cell line, PMID 21145461
- COPS5 physically associates with CUL2 (physical association). anti tag coimmunoprecipitation, epithelial cell, embryonic kidney cell line, PMID 21145461
- COPS5 physically associates with CUL3 (physical association). anti tag coimmunoprecipitation, epithelial cell, embryonic kidney cell line, PMID 21145461
- COPS5 physically associates with CUL4A (physical association). anti tag coimmunoprecipitation, epithelial cell, embryonic kidney cell line, PMID 21145461
- COPS5 physically associates with CUL4B (physical association). anti tag coimmunoprecipitation, epithelial cell, embryonic kidney cell line, PMID 21145461
- COPS6 physically associates with COPS5 (physical association). anti tag coimmunoprecipitation, epithelial cell, embryonic kidney cell line, PMID 21145461
- CUL1 physically associates with COPS5 (physical association). anti tag coimmunoprecipitation, epithelial cell, embryonic kidney cell line, PMID 21145461
- CUL1 physically associates with cops5 (physical association). anti tag coimmunoprecipitation, epithelial cell, embryonic kidney cell line, PMID 21145461
- CUL2 physically associates with COPS5 (physical association). anti tag coimmunoprecipitation, epithelial cell, embryonic kidney cell line, PMID 21145461
- CUL3 physically associates with COPS5 (physical association). anti tag coimmunoprecipitation, epithelial cell, embryonic kidney cell line, PMID 21145461
- CUL4A physically associates with COPS5 (physical association). anti tag coimmunoprecipitation, epithelial cell, embryonic kidney cell line, PMID 21145461
- CUL4B physically associates with COPS5 (physical association). anti tag coimmunoprecipitation, epithelial cell, embryonic kidney cell line, PMID 21145461
- NEDD8 physically associates with COPS5 (physical association). anti tag coimmunoprecipitation, epithelial cell, embryonic kidney cell line, PMID 21145461
- PTGS2 physically associates with COPS5 (physical association). coimmunoprecipitation, epithelial cell, cervical cancer cell line, PMID 17429597
- PTGS2 physically associates with COPS5 (physical association). coimmunoprecipitation, epithelial cell, colorectal adenocarcinoma cell line, PMID 17429597
- RORA physically associates with COPS5 (physical association). two hybrid, PMID 15604093